# zur regulon

Organism: Escherichia coli K-12 MG1655
Source: CoryneRegNet 7

Repressed targets (6):
Operon starting at b1858
  - znuB (b1859), Zn(2(+)) ABC transporter membrane subunit: experimental (RegulonDB)
  - znuC (b1858), Zn(2(+)) ABC transporter ATP binding subunit: site GAAATGTTATAATATCACACTTC, experimental (RegulonDB)
Operon starting at b0296
  - ykgO (b4506), 50S ribosomal subunit protein L36B: experimental (RegulonDB)
  - ykgM (b0296), 50S ribosomal subunit protein L31B: site TACCTGTTATGTTATAACATAAC, experimental (RegulonDB)
- znuA (b1857), Zn(2(+)) ABC transporter periplasmic binding protein: site GAAGTGTGATATTATAACATTTC, experimental (RegulonDB)
- zinT (b1973), metal-binding protein ZinT: site TATATGTTACAATATAACATTAC, experimental (RegulonDB)

Regulator gene: b4046, DNA-binding transcriptional repressor Zur
